Left side:
- 11beta-hydroxy-5alpha-pregnan-3,20-dione [5α-pregnan-11β-ol-3,20-dione]: CHEBI:233590; formula C21H32O3, charge 0; SMILES CC(=O)[C@H]1CC[C@H]2[C@@H]3CC[C@H]4CC(=O)CC[C@]4(C)[C@H]3[C@@H](O)C[C@]12C
- NADPH [NADPH(4−)]: CHEBI:57783; formula C21H26N7O17P3, charge -4; SMILES NC(=O)C1=CN([C@@H]2O[C@H](COP(=O)([O-])OP(=O)([O-])OC[C@H]3O[C@@H](n4cnc5c(N)ncnc54)[C@H](OP(=O)([O-])[O-])[C@@H]3O)[C@@H](O)[C@H]2O)C=CC1
- H(+) [hydron]: CHEBI:15378; formula H, charge 1; SMILES [H+]
Right side:
- 3alpha,11beta-dihydroxy-5alpha-pregnan-20-one [5α-pregnan-3α,11β-diol-20-one]: CHEBI:233592; formula C21H34O3, charge 0; SMILES CC(=O)[C@H]1CC[C@H]2[C@@H]3CC[C@H]4C[C@H](O)CC[C@]4(C)[C@H]3[C@@H](O)C[C@]12C
- NADP(+) [NADP(3−)]: CHEBI:58349; formula C21H25N7O17P3, charge -3; SMILES NC(=O)c1ccc[n+]([C@@H]2O[C@H](COP(=O)([O-])OP(=O)([O-])OC[C@H]3O[C@@H](n4cnc5c(N)ncnc54)[C@H](OP(=O)([O-])[O-])[C@@H]3O)[C@@H](O)[C@H]2O)c1
Reaction SMILES (left to right): [H][C@@]12CC[C@@]3([H])[C@]4([H])CC[C@H](C(C)=O)[C@@]4(C)C[C@H](O)[C@]3([H])[C@@]1(C)CCC(=O)C2.NC(=O)C1=CN([C@@H]2O[C@H](COP(=O)([O-])OP(=O)([O-])OC[C@H]3O[C@@H](N4C=NC5=C4N=CN=C5N)[C@H](OP(=O)([O-])[O-])[C@@H]3O)[C@@H](O)[C@H]2O)C=CC1.[H+]>>[H][C@@]12CC[C@@]3([H])[C@]4([H])CC[C@H](C(C)=O)[C@@]4(C)C[C@H](O)[C@]3([H])[C@@]1(C)CC[C@@H](O)C2.NC(=O)C1=CC=C[N+]([C@@H]2O[C@H](COP(=O)([O-])OP(=O)([O-])OC[C@H]3O[C@@H](N4C=NC5=C4N=CN=C5N)[C@H](OP(=O)([O-])[O-])[C@@H]3O)[C@@H](O)[C@H]2O)=C1
Status: approved, chemically balanced.

Literature: PMID:29277707

These participants make up RHEA:84199: 11beta-hydroxy-5alpha-pregnan-3,20-dione + NADPH + H(+) = 3alpha,11beta-dihydroxy-5alpha-pregnan-20-one + NADP(+)
Gene Ontology function: GO:0140169 3-alpha-hydroxysteroid 3-dehydrogenase [NAD(P)+] activity
Specific form of: a 3alpha-hydroxysteroid + NADP(+) = a 3-oxosteroid + NADPH + H(+) (RHEA:34783)
